A biosynthetic gene cluster
Organism: Pseudomonas entomophila L48 (NCBI taxon 384676)
Biosynthetic class: other
Locus: CT573326.1, positions 2922595-2924700. Evidence linking the locus to the compound: Heterologous expression; Knock-out studies
Annotation: completeness unknown, quality questionable.

Genes, in cluster order
- PSEEN2785 (CAK15564.1): hypothetical protein
- PSEEN2786 (CAK15565.1): putative fatty acid desaturase

References: PMID 33460275, doi:10.1002/ange.202014491

This cluster makes labradorin 1, pimprinine, labradorin 2 (MIBiG BGC0002331).

Compounds
- labradorin 1: SMILES CC(C)CC1=NC=C(O1)C2=CNC3=CC=CC=C32; database ids npatlas:NPA004194
- pimprinine: SMILES CC1=NC=C(O1)C2=CNC3=CC=CC=C32; database ids npatlas:NPA006067
- labradorin 2: SMILES CCCCCC1=NC=C(O1)C2=CNC3=CC=CC=C32; database ids npatlas:NPA014153